Pathway figure: Treating diabetes with combination of phosphodiesterase 5 inhibitors and hydroxychloroquine—a possible prevention strategy for COVID-19?
Paper: Treating diabetes with combination of phosphodiesterase 5 inhibitors and hydroxychloroquine—a possible prevention strategy for COVID-19?. Rakesh C. Kukreja, et al. Mol Cell Biochem. 2023;478(3):679-696. PMC9421626, F1
Automatic matches of the figure's words to Homo sapiens gene names (unchecked): IGF1, PRKG1, NOS3, ENO4, PRKAA1, PRKAA2, PRKAB1, PRKAB2, PRKAG1, PRKAG2, PRKAG3, LINC00689, PDE5A, ACE2

Caption: Protective mechanisms of phosphodiesterase 5 (PDE5) inhibitors and hydroxychloroquine (HCQ) against Type II diabetes and pathophysiology of COVID-19 infection. Type II diabetes leads to oxidative stress, inflammation, metabolic derangement, downregulation of NO/cGMP/PKG signaling resulting in endothelial dysfunction and vasoconstriction. These conditions predispose diabetic individuals extremely vulnerable to severe COVID-19 infection and “cytokine storm”, which may lead to high risk of vascular hyperpermeability, pulmonary dysfunction, increased risk of myocardial infarction, and sudden cardiac death. PDE5 inhibitors are known to activate NO/cGMP/PKG signaling pathway, which may improve pulmonary function and exert cardioprotective effect. HCQ can exert anti-diabetes actions via inhibiting insulin degradation as well as enhancing pancreatic insulin secretion, along with its well-known anti-inflammatory effects. Furthermore, PDE5 inhibitors and HCQ may also suppress SARS-CoV-2 cell entry/viral proliferation and alleviate the pathological events (e.g., cytokine storm) of COVID-19 in the vital organs, such as heart and lungs. eNOS endothelial nitric oxide synthase, HCQ hydroxychloroquine, NO nitric oxide, cGMP cyclic guanosine monophosphate, PKG protein kinase G, COVID-19 coronavirus disease 2019, SARS-CoV-2 severe acute respiratory syndrome coronavirus 2, ACE2 angiotensin-converting enzyme 2. The authors would like to acknowledge the use of software of BioRender.com for drawing this figure
